MNXR161384: Phospholipid: diacylglycerol acyltransferase (16:1(9Z)/16:1(9Z)/16:1(9Z))

Reaction: 1-20:5(5Z,8Z,11Z,14Z,17Z)-2-lysophosphatidylethanolamine + Triacylglycerol (16:1(9Z)/16:1(9Z)/16:1(9Z)) = Phosphatidylethanolamine(20:5(5Z,8Z,11Z,14Z,17Z)/16:1(9Z)) + 1,2-Diacyl-sn-glycerol (dihexadec-9-enoyl, n-C16:1)
Not balanced or not checked.

The same reaction in each source database:
- BiGG PLDAGAT_HDE_HDE_HDE_PE_14_c (Phospholipid: diacylglycerol acyltransferase (16:1(9Z)/16:1(9Z)/16:1(9Z))): 1-20:5(5Z,8Z,11Z,14Z,17Z)-2-lysophosphatidylethanolamine + Triacylglycerol (16:1(9Z)/16:1(9Z)/16:1(9Z)) = 1,2-Diacyl-sn-glycerol (dihexadec-9-enoyl, n-C16:1) + Phosphatidylethanolamine(20:5(5Z,8Z,11Z,14Z,17Z)/16:1(9Z))
